# RNFT1
Type: protein
Organism: Homo sapiens
Identifier: Q5M7Z0
Protein name: E3 ubiquitin-protein ligase RNFT1

Curated causal relations that act on it:
- Ub:E2 (complex: E2 conjugating enzyme, Ubiquitin) up-regulates the activity of RNFT1 by ubiquitination.
  Evidence (PMID 34199813; Homo sapiens): The ubiquitination process is mediated sequentially by three classes of enzymes consisting of a Ub-activating enzyme E1, a Ub-conjugating enzyme E2, and a Ub ligase E3. Ub is first activated by E1 in an adenosine 5′-triphosphate (ATP)-dependent manner t